MNXR190559: Betaine lipid synthase (3-amino-3-carboxypropyltransferase) (16:0/18:1(11Z))

Reaction: S-methyl-5'-thioadenosine + Diacylglycerolhomoserine (16:0/18:1(11Z)) = S-adenosyl-L-methionine + 1,2-Diacyl-sn-glycerol (1-hexadecanoyl,2-(11Z)-octadecenoyl, 16:0/18:1(11Z))
Not balanced or not checked.
Compounds:
- S-methyl-5'-thioadenosine (MNXM1101977; chebi:17509), C11H15N5O3S, charge 0, SMILES CSC[C@H]1O[C@@H](N2C=NC3=C2N=CN=C3N)[C@H](O)[C@@H]1O
- Diacylglycerolhomoserine (16:0/18:1(11Z)) (MNXM148217; biggM:dghs16018111Z)
- S-adenosyl-L-methionine (MNXM1363767; chebi:59789), C15H23N6O5S, charge 1, SMILES C[S+](CC[C@H]([NH3+])C(=O)[O-])C[C@H]1O[C@@H](N2C=NC3=C2N=CN=C3N)[C@H](O)[C@@H]1O
- 1,2-Diacyl-sn-glycerol (1-hexadecanoyl,2-(11Z)-octadecenoyl, 16:0/18:1(11Z)) (MNXM145578; biggM:12dgr16018111Z)

The same reaction in each source database:
- BiGG ACPT16018111Z (Betaine lipid synthase (3-amino-3-carboxypropyltransferase) (16:0/18:1(11Z))): 5-Methylthioadenosine + H+ + Diacylglycerolhomoserine (16:0/18:1(11Z)) = S-Adenosyl-L-methionine + 1,2-Diacyl-sn-glycerol (1-hexadecanoyl,2-(11Z)-octadecenoyl, 16:0/18:1(11Z))
- ModelSEED rxn34841 (betaine lipid synthase (3-amino-3-carboxypropyltransferase) (16:0/18:1(11Z)); R_ACPT16018111Z): S-Adenosyl-L-methionine + 1,2-Diacyl-sn-glycerol (1-hexadecanoyl,2-(11Z)-octadecenoyl, 16:0/18:1(11Z)) = H+ + 5-Methylthioadenosine + diacylglycerolhomoserine (16:0/18:1(11Z))
